Enzyme: FRK1
Species: Saccharomyces cerevisiae
Database: iPTMnet
Note: the organism is that of the substrates

Substrates (phosphorylation sites) (14):
- UBX2 (Ubx2p): T427 (PhosphoGRID); PMID 21177495
- CBT1 (Cbt1p): S66 (PhosphoGRID); T57 (PhosphoGRID); Y61 (PhosphoGRID); PMID 21177495
- YLR257W (uncharacterized protein): T8 (PhosphoGRID); PMID 21177495
- PGM1 (phosphoglucomutase PGM1): S120 (PhosphoGRID); PMID 15665377, 17330950, 17563356, 18407956, 19684113, 19779198, 19795423, 19823750, 20702584, 21177495
- VSB1 (Vsb1p): S149 (PhosphoGRID); S152 (PhosphoGRID); S153 (PhosphoGRID); PMID 17330950, 19684113, 19779198, 20702584, 21177495, 17563356, 18407956
- UME6 (DNA-binding transcriptional regulator UME6): S316 (PhosphoGRID); PMID 17330950, 19684113, 19779198, 21177495
- EIS1 (Eis1p): S791 (PhosphoGRID); PMID 21177495
- TSA1 (thioredoxin peroxidase TSA1): T174 (PhosphoGRID); PMID 18407956, 19779198, 19795423, 19823750, 21177495
- CBF5 (pseudouridine synthase CBF5): T396 (PhosphoGRID); PMID 18407956, 21126336, 21177495
- GIP3 (protein phosphatase regulator GIP3): S66 (PhosphoGRID); PMID 17287358, 17330950, 19779198, 21177495
- MKS1 (Mks1p): S217 (PhosphoGRID); PMID 21177495
- CAF20 (Caf20p): S78 (PhosphoGRID); PMID 19684113, 19779198, 19795423, 19823750, 21177495
- BNI5 (Bni5p): S270 (PhosphoGRID); S273 (PhosphoGRID); T274 (PhosphoGRID); PMID 11875433, 17330950, 17342053, 18407956, 19779198, 20702584, 21126336, 21177495, 17563356
- GLC8 (PP1-complex regulatory subunit GLC8): S158 (PhosphoGRID); PMID 17330950, 18407956, 19779198, 19795423, 19823750, 21177495
